# UDPglucose:zeatin 7-glucosyltransferase
KEGG reaction R04071

[Equation]
UDP-glucose + N6-Alkylaminopurine <=> UDP + N6-Alkylaminopurine-7-beta-D-glucoside

[Compounds]
- UDP (C00015, C9H14N2O12P2)
- UDP-glucose (C00029, C15H24N2O17P2)
- N6-Alkylaminopurine (C02860, C5H4N5R)
- N6-Alkylaminopurine-7-beta-D-glucoside (C04422, C11H14N5O5R)

[Substrate-product pairs]
- UDP / UDP-glucose (RC00005)
- N6-Alkylaminopurine / N6-Alkylaminopurine-7-beta-D-glucoside (RC00122)

[Enzymes]
- cytokinin 7-beta-glucosyltransferase (EC 2.4.1.118)

[Cross-references]
- RHEA: 23275
